Hydroxyethyl cellulose (JP19/NF)
KEGG drug D04474
Also called: Cellosize (TN)

Efficacy
* Pharmaceutic aid (suspending, viscosity-increasing)

Classification
* Risk category of Japanese OTC drugs > Third-class OTC drugs > Inorganic and organic chemicals > Hydroxyethyl cellulose
* Drugs listed in the Japanese Pharmacopoeia > Chemicals

Comment
* Product (mixture): D07703<JP>

Cross-references
* CAS: 9004-62-0
* PubChem: 47206328
* ChEBI: 85249
* J-GLOBAL: J2.056.551I
